heme degradation I

Organism: Homo sapiens
Source: HumanCyc (gene list; steps from MetaCyc)

Identifier: PWY-5874
Pathway class: Heme Degradation
Expected taxonomic range: Eukaryota
References: PMID 8033927, 8799475, 8424666, 8631357, 14637193, 18338802, 10467099, 4378982, 3029864, 7929092

Summary (from the reference record of this pathway):
The heme degradation pathway in animals ensures the recycling of iron. The first enzyme in this pathway, heme oxygenase 1, catayzes the opening of the tetrapyrrole macrocycle of heme b, forming biliverdin-IX-α, Fe2+, and carbon monoxide. The enzyme, which uses heme as both a substrate and a cofactor, has been purified from humans and crystalized [PMID 10467099].

biliverdin-IX-α is then reduced to bilirubin by biliverdin reductase. This cytosolic enzyme was originally discovered in Guinea pig liver [PMID 4378982], and has been characterized from several mammals, including rat and humans [PMID 8424666, 8631357]. Two forms of biliverdin-IX α reductase and two forms of biliverdin-IX β reductase have been purified from human liver [PMID 7929092].

Bilirubin is an erfective chain-breaking antioxidant in vitro [PMID 3029864], although has been questioned whether if fulfills this role in vivo [PMID 8033927]. Proposed roles for bilirubin in vivo include a scavenger of nitric oxide [PMID 14637193] and an endogenous modulator of neurotrophin redox signaling [PMID 18338802]. Bilirubin is secreted into the bile, and eventually excreted.

It should be noted that while most of the bilirubin in adult humans is the α form, it is the β form that predominates in fetal bile. Other enzymes are responsible for the degradation of the β form [PMID 7929092, 8799475]..

Reaction steps:
1. protoheme + 3 dioxygen + 3 reduced [NADPH-hemoprotein reductase] + 2 H+ => biliverdin-IX-α + Fe2+ + carbon monoxide + 3 oxidized [NADPH-hemoprotein reductase] + 3 H2O (EC 1.14.14.18; HEME-OXYGENASE-DECYCLIZING-RXN)
   enzyme: heme oxygenase, encoded by HMOX1; cofactors: heme b
2. biliverdin-IX-α + NAD(P)H + H+ => NAD(P)+ + α-bilirubin (EC 1.3.1.24; BILIVERDIN-REDUCTASE-RXN)
   enzyme: biliverdin reductase, encoded by BLVRA; cofactors: Zn2+; located in cytosol

Genes (4): HMOX1, BLVRA, HMOX2, UGT1A4
